Category: Degenerative polyarthritis
Organism: Homo sapiens
Source: DisGeNet, disease

Members (88):
1. ACAA2, ACO1, ACTB, ADGRG2, AGER, AK4, AKR1C1, AKR1C2, ALDH1A2, ASPN, ATP1A3, ATP6V1B2, BMP4, BMP6, CALCA, CHI3L1, CLIC1, CLIC4, CLU, COL1A2, COL2A1, COL6A2, COMP, CTSD, CXCL2, CXCL6, DAPP1, DDX3X, DPYSL2, EDIL3, EEF2, ENO1, ESD, ETFA, EZR, FRZB, FTL, GAPDH, GDF5, GLS, GSTK1, HADHA, HIBCH, IDH2, IDH3A, IL1B, IMMT, ISOC2, LTBP3, MATN3
2. MSN, MVP, MYH13, NDUFS8, NDUFV1, NME2, OPA1, P3H3, PDCD6IP, PDHA1, PLCD1, PLOD2, PLS3, POU3F3, PPARG, PPP2R1A, PSMB1, RAN, RCN3, RUNX2, S100A4, SCRN1, SDCBP, SDHA, SEC23A, SGCG, SLC2A1, SMAD3, SOD2, TFPI2, TGM2, TRAP1, TRIM2, TRPV4, TXNRD1, VDAC2, VIM, YWHAQ